Heptachlor
Homarus americanus, Comparative Toxicogenomics Database, MeSH D006533

Heptachlor results in increased expression of protein:
- HSP70 (PMID 11595308)
